MNXR155579: Diacylglycerol kinase(22:6(4Z,7Z,10Z,13Z,16Z,19Z)/18:3(9Z,12Z,15Z))

Reaction: 1,2-Diacyl-sn-glycerol(22:6(4Z,7Z,10Z,13Z,16Z,19Z)/18:3(9Z,12Z,15Z)) (MNXM1091582) + ATP (MNXM3) = 1-4,7,10,13,16,19-docosahexaenoyl-2-9,12,15-octadecatrienoyl-sn-glycerol-3-phosphate (MNXM1093589) + ADP (MNXM40333)
Not balanced or not checked.
Compounds:
- 1,2-Diacyl-sn-glycerol(22:6(4Z,7Z,10Z,13Z,16Z,19Z)/18:3(9Z,12Z,15Z)) (MNXM1091582; biggM:12dgr226n3183n3)
- ATP (MNXM3; chebi:30616), C10H12N5O13P3, charge -4, SMILES NC1=NC=NC2=C1N=CN2[C@@H]1O[C@H](COP(=O)([O-])OP(=O)([O-])OP(=O)([O-])[O-])[C@@H](O)[C@H]1O
- 1-4,7,10,13,16,19-docosahexaenoyl-2-9,12,15-octadecatrienoyl-sn-glycerol-3-phosphate (MNXM1093589; biggM:pa226n3183n3)
- ADP (MNXM40333; chebi:456216), C10H12N5O10P2, charge -3, SMILES NC1=NC=NC2=C1N=CN2[C@@H]1O[C@H](COP(=O)([O-])OP(=O)([O-])[O-])[C@@H](O)[C@H]1O

The same reaction in each source database:
- BiGG DAGK_DHA_ALNA_c (Diacylglycerol kinase(22:6(4Z,7Z,10Z,13Z,16Z,19Z)/18:3(9Z,12Z,15Z))): ADP C10H12N5O10P2 + H+ + 1-4,7,10,13,16,19-docosahexaenoyl-2-9,12,15-octadecatrienoyl-sn-glycerol-3-phosphate = ATP C10H12N5O13P3 + 1,2-Diacyl-sn-glycerol(22:6(4Z,7Z,10Z,13Z,16Z,19Z)/18:3(9Z,12Z,15Z))
